# ZNF134 (zinc finger protein 134)

Organism: Homo sapiens
Source: OmniPath curated transcription factor targets

Targets, with the resources that list them (1):
- CDKN2A (cyclin dependent kinase inhibitor 2A): CollecTRI, DoRothEA, HTRI, HTRIdb; PMID 19340300
